Kinetic model of the central carbon metabolism for acrylic acid production in Escherichia coli
A kinetic model of the central carbon metabolism for acrylic acid production in Escherichia coli. Alexandre Oliveira, et al. PLoS Comput Biol. 2021 Mar;17(3):e1008704. PMC7971886, F10

The reactions depicted by the blue, orange, green and yellow arrows represent, respectively, the glycolysis, pentose-phosphate pathway, tricarboxylic acid cycle and the glyoxylate shunt, which are all present in the original model. The black arrows represent the nine reactions that were added to the model. Finally, red arrows depict the Synth reactions added to account for the presence of the newly added metabolites in other pathways.
